Actrt1 (MGI:MGI:1920610)
Organism: Mus musculus
Type: Gene Ontology causal activity model

Other statements:
- Actrt1 (located in cytoskeleton) [sequence similarity: PMID 12243744]